SART3: pathway-derived functional interactions
Reactome functional interaction network. Organism: Homo sapiens.

- SART3 is acted on by [expression control] NFKB1.